EC 3.1.8.1: aryldialkylphosphatase (BRENDA) (part 21 of 28)
Reaction: An aryl dialkyl phosphate + H2O = dialkyl phosphate + an aryl alcohol

Subunits (continued):
- More stability of enzyme isoforms; Homo sapiens [Leviev 2001]
- multimer (x * 46000, SDS-PAGE); Homo sapiens [Tanaka-Kawai 1993]
- oligomer (once purified, human PON1 is as a mixture of at least two oligomerization states. The absence of human phosphate binding protein favors homo-oligomerization of PON1 into different state(s) of higher molecular size); Homo sapiens [Rochu 2007b]

Molecular weight:
- rabbit serum contains two major species of PON monomers (42300 Da and 39800 Da), SDS-PAGE; Oryctolagus cuniculus [Kuo 1995]
- 32000 Da (SDS-PAGE); Stenotrophomonas sp. YC-1 [Zuo 2015]
- 331000 Da (gel filtration); Mus musculus [Huang 1994]
- 33700 Da (recombinant His-tagged mature enzyme, gel filtration); Plesiomonas sp. [Fu 2004]
- 34000 Da (x * 34000, SDS-PAGE); Saccharolobus solfataricus [Ng 2010]
- 34000 Da (x * 34000, SDS-PAGE, x * 35565, sequence calculation, the enzyme is in a monomer-dimer equilibrium); Saccharolobus solfataricus [Merone 2005]
- 35000 Da (1 * 35000, recombinant His-tagged mature enzyme, SDS-PAGE); Plesiomonas sp. [Fu 2004]
- 35175 Da (1 * 35175, MALDI-TOF mass spectrometry); Saccharolobus solfataricus [Park 2008]
- 35180 Da (MALDI-TOF mass spectrometry); Saccharolobus solfataricus [Park 2008]
- 35307 Da (x * 35307, calculated from sequence); Sulfolobus acidocaldarius [Porzio 2007]
- 35500 Da (x * 35500, SDS-PAGE); Sulfolobus acidocaldarius [Porzio 2007]
- 35565 Da (x * 34000, SDS-PAGE, x * 35565, sequence calculation, the enzyme is in a monomer-dimer equilibrium); Saccharolobus solfataricus [Merone 2005]
- 36000 Da (2 * 36000, SDS-PAGE); Flavobacterium sp., Vulcanisaeta moutnovskia [Lu 2010, Kallnik 2014]
- 36000 Da (gel filtration); Brevundimonas diminuta [Carletti 2009]
- 36000 Da (x * 36000, SDS-PAGE); Geobacillus stearothermophilus [Hawwa 2009]
- 36000 Da (x * 36000, recombinant OPHC2, SDS-PAGE); Pseudomonas oleovorans [Chu 2006]
- 36290 Da (mass spectrometry under acidic conditions); Brevundimonas diminuta [Carletti 2009]
- 36290 Da (sequence analysis); Brevundimonas diminuta [Carletti 2009]
- 37000 Da (SDS-PAGE); Saccharolobus solfataricus [Park 2008]
- 380000 Da (gel filtration); Homo sapiens [Tanaka-Kawai 1993]
- 39000 Da (2 * 39000, recombinant enzyme); Homo sapiens [Draganov 2005]
- 39620 Da (calculation from DNA sequence, without allowance for contribution from glycosylation); Homo sapiens [Furlong 1991]
- 40000 Da (2 * 40000, recombinant enzyme, SDS-PAGE); Homo sapiens [Draganov 2005]
- 40000 Da (x * 40000, SDS-PAGE); Mus musculus, Flavobacterium sp., Homo sapiens [Huang 1994, Schofield 2010, Bajaj 2014]
- 40600 Da (human serum contains one major species of PON monomer (44300 Da) and a minor species of PON monomer (40600 kDa)); Homo sapiens [Kuo 1995]
- 41000 Da (gel filtration); Platynota idaeusalis [Devorshak 2001]
- 41000 Da (x * 41000, glycosylated PON1, SDS-PAGE or mass spectrometry, x * 42000, glycosylated PON1, SDS-PAGE or mass spectrometry, x * 44000, glycosylated PON1, SDS-PAGE or mass spectrometry); Homo sapiens [Otto 2010]
- 42000 Da (x * 41000, glycosylated PON1, SDS-PAGE or mass spectrometry, x * 42000, glycosylated PON1, SDS-PAGE or mass spectrometry, x * 44000, glycosylated PON1, SDS-PAGE or mass spectrometry); Homo sapiens [Otto 2010]
- 43000 Da (SDS-PAGE); Homo sapiens [Alici 2008]
- 43000 Da (x * 43000, PON1, SDS-PAGE); Bos taurus [Miyamoto 2005]
- 43000 Da (x * 43000, SDS-PAGE); Homo sapiens, Rattus norvegicus, Bos taurus [Gan 1991, Smolen 1991, Rodrigo 2003, Sinan 2006a, Sinan 2006b, Gencer 2009, Erzengin 2014]
- 44000 Da (x * 41000, glycosylated PON1, SDS-PAGE or mass spectrometry, x * 42000, glycosylated PON1, SDS-PAGE or mass spectrometry, x * 44000, glycosylated PON1, SDS-PAGE or mass spectrometry); Homo sapiens [Otto 2010]
- 44000 Da (x * 44000, SDS-PAGE); Homo sapiens [Ng 2001, Brushia 2001]
- 45000 Da (SDS-PAGE); Homo sapiens [Kanamori-Kataoka 2009, Yildiz 2008]
- 45000 Da (gel filtration); Pimelobacter simplex [Mulbry 2000]
- 45000 Da (x * 45000, SDS-PAGE); Rattus norvegicus, Homo sapiens [Rodrigo 1997, Rodrigo 1999, Nguyen 2009, Samra 2010, Bayrak 2011]
- 46000 Da (x * 46000, SDS-PAGE); Homo sapiens [Tanaka-Kawai 1993]
- 48000-50000 Da (recombinant enzyme, gel filtration); Saccharolobus solfataricus [Merone 2005]
- 60000 Da (gel filtration); Purpureocillium lilacinum [Liu 2004]
- 66000 Da (x * 66000, SDS-PAGE); Scyliorhinus canicula, Bos taurus [Sayin 2012, Dedeoglu 2014]
- 69100 Da (gel filtration); Sulfolobus acidocaldarius [Porzio 2007]
- 71000 Da (SDS-PAGE); Homo sapiens [Hsu 2008]
- 72000 Da; Brevundimonas diminuta [Farnoosh 2016]
- 80000 Da (dynamic light scattering); Sulfolobus islandicus [Hiblot 2012a]
- 82000 Da (gel filtration); Vulcanisaeta moutnovskia [Kallnik 2014]
- 82000 Da (x * 82000, SDS-PAGE); Brevundimonas diminuta [Roodveldt 2005]
- 91900 Da (serum PON1, nondenaturing PAGE); Homo sapiens [Draganov 2005]
- 94900 Da (recombinant enzyme, nondenaturing PAGE); Homo sapiens [Draganov 2005]
- 95600 Da (recombinant PON1, nondenaturing PAGE); Homo sapiens [Draganov 2005]

pH optimum:
- pH-rate profile of PON1 with paraoxon; Homo sapiens [Khersonsky 2006]
- 10; Streptomyces phaeochromogenes, Pseudarthrobacter oxydans [Santillan 2016a, Santillan 2016b]
- 10-10.5; Homo sapiens [Gonzalo 1998]
- 10.5; Oryctolagus cuniculus [Le 2015]
- 10.5 (assay at); Homo sapiens, Brevundimonas diminuta [Aviram 1998, Haagen 1992, Yeung 2004, Efremenko 2006, Muacevic-Katanec 2007, Rochu 2007b, Renault 2006]
- 10.5 (assay at, substrate paraoxon); Bos taurus [Miyamoto 2005]
- 10.5 (paraoxonase activity of recombinant PON1-hFc or PON1); Homo sapiens [Yun 2017]
- 10.5 (recombinant His6-tagged OPH); Brevundimonas diminuta [Votchitseva 2006a]
- 10.5 (the maximum rate of methylphosphonic acid hydrolysis is achieved at pH 10.5. This corresponds to the pH optimum of the enzyme activity in the reaction of paraoxon hydrolysis and contributes to the formation of activated C-P bond, which is required for methylphosphonic acid hydrolysis); Homo sapiens [Lyagin 2016]
- 10.5-11; Flavobacterium sp. [Lu 2010]
- 6; Pseudarthrobacter oxydans [Santillan 2016a, Santillan 2016b]
- 6 (recombinant enzyme, with substrate 4-nitrophenyl butyrate); Latilactobacillus sakei [Haque 2018]
- 6-9; Rattus norvegicus [Gil 1994]
- 7; Saccharolobus solfataricus, Streptomyces griseus [Park 2008, Santillan 2016a, Santillan 2016b]
- 7-9 (broad optimum); Saccharolobus solfataricus [Merone 2005]
- 7.4; Rattus norvegicus [Pellin 1990]
- 7.4 (assay at); Homo sapiens, Rattus norvegicus [Smolen 1991, Rodrigo 2003, Nguyen 2006, Yeung 2007, Park 2006]
- 7.5; Purpureocillium lilacinum [Liu 2004]
- 7.5 (assay at); Lucilia cuprina [Mabbitt 2016]
- 7.5-10.5 (3-fluorotyrosine-containing recombinant His6-tagged OPH); Brevundimonas diminuta [Votchitseva 2006b]
- 7.5-8 (assay at); Homo sapiens [Abulimite 2015]
- 8; Homo sapiens, Escherichia coli K-12, Vulcanisaeta moutnovskia, Nocardia asteroides, Brevundimonas diminuta [Sinan 2006a, Harel 2004, Cho 2006, Samra 2010, Kallnik 2014, Santillan 2016a, Santillan 2016b]
- 8 (assay at); Homo sapiens, Pseudomonas putida, Escherichia coli, Plesiomonas sp., Saccharolobus solfataricus, Vulcanisaeta moutnovskia, Brevundimonas diminuta, Mycobacterium tuberculosis, Pseudomonas sp. [Gan 1991, Soukharev 2004, Yeung 2004, Lei 2005, Briseno-Roa 2006, Cho 2006, Fu 2004, Juretic 2006, Aslan 2008, Sinan 2006b, Sirivarasai 2007, Schulpis 2007a, Isik 2007, Merone 2010, Hiblot 2015, Tripathy 2017, Goldsmith 2016, Zhang 2019, Ashani 2016, Aggarwal 2016]
- 8-8.5; Sulfolobus acidocaldarius [Restaino 2018]
- 8-8.5 (enzyme mutant SsoPox 3 M); Saccharolobus solfataricus [Restaino 2018]
- 8-8.5 (wild-type enzyme and mutant W263F); Saccharolobus solfataricus [Del Giudice 2016]
- 8-9 (assay at); Escherichia coli K-12, Brevundimonas diminuta [Cho 2004, Bigley 2015]
- 8.3 (assay at); Sulfolobus acidocaldarius [Bzdrenga 2014]
- 8.3 (lactonase activity assay at); Saccharolobus solfataricus [Jacquet 2017]
- 8.5; Rattus norvegicus [Gil 1993a, Rodrigo 1997]
- 8.5 (Mn2+-containing enzyme); Sulfolobus acidocaldarius [Porzio 2013]
- 8.5 (assay at); Rattus norvegicus, Homo sapiens, Sphingobium sp. TCM1 [Rodrigo 1999, Draganov 2005, Santanam 2007, Schulpis 2007b, Bigley 2018]
- 8.5 (enzyme mutant C258L/I261F/W263A); Saccharolobus solfataricus [Del Giudice 2016]
- 8.5-9.5 (using CHES buffer); Homo sapiens [Hsu 2008]
- 8.8 (assay at); Flavobacterium sp. MTCC 2495 [Falahati-Pour 2016]
- 9; Sulfolobus islandicus, Rhodococcus corynebacterioides [Hiblot 2012a, Santillan 2016a, Santillan 2016b]
- 9 (Cd2+-containing enzyme); Sulfolobus acidocaldarius [Porzio 2013]
- 9 (assay at); Brevundimonas diminuta, Saccharolobus solfataricus [Grimsley 2005, Aubert 2004, Hiblot 2012b]
- 9 (at 70°C); Sulfolobus acidocaldarius [Porzio 2007]
- 9 (native OPH); Brevundimonas diminuta [Votchitseva 2006a]
- 9 (recombinant enzyme); Pseudomonas oleovorans [Chu 2006]
- 9-10 (assay at); Sphingobium sp. TCM1 [Bigley 2019]
- 9.1 (assay at); Agrobacterium tumefaciens [Jackson 2006, Jackson 2008]
- 9.5; Homo sapiens [Hernandez 1993]
- 9.5-10.5 (recombinant His6-tagged wild-type OPH); Brevundimonas diminuta [Votchitseva 2006b]
- 9.7 (assay at); Homo sapiens [Walker 2007]

References:
[Gonzalo 1998] Gonzalo, M.C.; Gil, F.; Hernandez, A.F.; Rodrigo, L.; Villanueva, E.; Pla, A. Human liver paraoxonase (PON1): subcellular distribution and characterization (1998), J. Biochem. Mol. Toxicol., 12, 61-69.
[Aviram 1998] Aviram, M.; Rosenblatt, M.; Bisgaier, C.L.; Newton, R.S.; Primo-Parmo, S.L.; La Du, B.N. Paraoxonase inhibits high-density lipoprotein oxidation and preserves its functions. A possible peroxidative role for paraoxonase (1998), J. Clin. Invest., 101, 1581-1590.
[Gil 1993a] Gil, F.; Pla, A.; Gonzalvo, M.C.; Hernandez, A.F.; Villanueva, E. Rat liver paraoxonase: subcellular distribution and characterization (1993), Chem. Biol. Interact., 87, 149-154.
[Hernandez 1993] Hernandez, A.F.; Pla, A.; Valenzuela, A.; Gil, F.; Villanueva, E. Characterization of paraoxonase activity in pericardial fluid: usefulness as a marker of coronary disease (1993), Chem. Biol. Interact., 87, 173-177.
[Gan 1991] Gan, K.N.; Smolen, A.; Eckerson, H.W.; La Du, B.N. Purification of human serum paraoxonase/arylesterase. Evidence for one esterase catalyzing both activities (1991), Drug Metab. Dispos., 19, 100-106.
[Smolen 1991] Smolen, A.; Eckerson, H.W.; Gan, K.N.; Hailat, N.; La Du, B.N. Characteristics of the genetically determined allozymic forms of human serum paraoxonase/arylesterase (1991), Drug Metab. Dispos., 19, 107-112.
[Huang 1994] Huang, Y.S.; Woods, L.; Sultatos, L.G. Solubilization and purification of A-esterase from mouse hepatic microsomes (1994), Biochem. Pharmacol., 48, 1273-1280.
[Haagen 1992] Haagen, L.; Brock, A. A new automated method for phenotyping arylesterase (EC 3.1.1.2) based upon inhibition of enzymatic hydrolysis of 4-nitrophenyl acetate by phenyl acetate (1992), Eur. J. Clin. Chem. Clin. Biochem., 30, 391-395.
[Tanaka-Kawai 1993] Tanaka-Kawai, H.; Yomoda, S. Molecular weight and substrate characteristics of human serum arylesterase following purification by immuno-affinity chromatography (1993), Clin. Chim. Acta, 215, 127-138.
[Furlong 1991] Furlong, C.E.; Richter, R.J.; Chapline, C.; Crabb, J.W. Purification of rabbit and human serum paraoxonase (1991), Biochemistry, 30, 10133-10140.
[Gil 1994] Gil, F.; Gonzalvo, M.C.; Hernandez, A.F.; Villanueva, E.; Antonio, P. Differences in the kinetic properties, effect of calcium and sensitivity to inhibitors of paraoxon hydrolase activity in rat plasma and microsomal fraction from rat liver (1994), Biochem. Pharmacol., 48, 1559-1568.
[Pellin 1990] Pellin, M.C.; Moretto, A.; Lotti, M.; Vilanova, E. Distribution and some biochemical properties of rat paraoxonase activity (1990), Neurotoxicol. Teratol., 12, 611-614.
[Rodrigo 1997] Rodrigo, L.; Gil, F.; Hernandez, A.F.; Marina, A.; Vazquez, J.; Pla, A. Purification and characterization of paraoxon hydrolase from rat liver (1997), Biochem. J., 321, 595-601.
[Rodrigo 1999] Rodrigo, L.; Gil, F.; Hernandez, A.F.; Pla, A. Identification of two rat liver proteins with paraoxonase activity: biochemical evidence for the identity of paraoxonase and arylesterase (1999), Chem. Biol. Interact., 119-120, 263-275.
[Ng 2001] Ng, C.J.; Wadleigh, D.J.; Gangopadhyay, A.; Hama, S.; Grijalva, V.R.; Navab, M.; Fogelman, A.M.; Reddy, S.T. Paraoxonase-2 is a ubiquitously expressed protein with antioxidant properties and is capable of preventing cell-mediated oxidative modification of low density lipoprotein (2001), J. Biol. Chem., 276, 44444-44449.
[Kuo 1995] Kuo, C.L.; La Du, B.N. Comparison of purified human and rabbit serum paraoxonases (1995), Drug Metab. Dispos., 23, 935-944.
[Leviev 2001] Leviev, I.; Deakin, S.; James, R.W. Decreased stability of the M54 isoform of paraoxonase as a contributory factor to variations in human serum paraoxonase concentrations (2001), J. Lipid Res., 42, 528-535.
[Devorshak 2001] Devorshak, C.; Roe, R.M. Purification and characterization of a phosphoric triester hydrolase from the tufted apple bud moth, Platynota idaeusalis (Walker) (2001), J. Biochem. Mol. Toxicol., 15, 55-65.
[Mulbry 2000] Mulbry, W. Characterization of a novel organophosphorus hydrolase from Nocardiodes simplex NRRL B-24074 (2000), Microbiol. Res., 154, 285-288.
[Rodrigo 2003] Rodrigo, L.; Gil, F.; Hernandez, A.F.; Lopez, O.; Pla, A. Identification of paraoxonase 3 in rat liver microsomes: purification and biochemical properties (2003), Biochem. J., 376, 261-268.
[Brushia 2001] Brushia, R.J.; Forte, T.M.; Oda, M.N.; La Du, B.N.; Bielicki, J.K. Baculovirus-mediated expression and purification of human serum paraoxonase 1A (2001), J. Lipid Res., 42, 951-958.
[Soukharev 2004] Soukharev, S.; Hammond, D.J. A fluorogenic substrate for detection of organophosphatase activity (2004), Anal. Biochem., 327, 140-148.
[Cho 2004] Cho, C.M.; Mulchandani, A.; Chen, W. Altering the substrate specificity of organophosphorus hydrolase for enhanced hydrolysis of chlorpyrifos (2004), Appl. Environ. Microbiol., 70, 4681-4685.
[Grimsley 2005] Grimsley, J.K.; Calamini, B.; Wild, J.R.; Mesecar, A.D. Structural and mutational studies of organophosphorus hydrolase reveal a cryptic and functional allosteric-binding site (2005), Arch. Biochem. Biophys., 442, 169-179.
[Aubert 2004] Aubert, S.D.; Li, Y.; Raushel, F.M. Mechanism for the hydrolysis of organophosphates by the bacterial phosphotriesterase (2004), Biochemistry, 43, 5707-5715.
[Sinan 2006a] Sinan, S.; Kockar, F.; Gencer, N.; Yildirim, H.; Arslan, O. Amphenicol and macrolide derived antibiotics inhibit paraoxonase enzyme activity in human serum and human hepatoma cells (HepG2) in vitro (2006), Biochemistry (Moscow), 71, 46-50.
[Yeung 2004] Yeung, D.T.; Josse, D.; Nicholson, J.D.; Khanal, A.; McAndrew, C.W.; Bahnson, B.J.; Lenz, D.E.; Cerasoli, D.M. Structure/function analyses of human serum paraoxonase (HuPON1) mutants designed from a DFPase-like homology model (2004), Biochim. Biophys. Acta, 1702, 67-77.
[Lei 2005] Lei, Y.; Mulchandani, A.; Chen, W. Improved degradation of organophosphorus nerve agents and p-nitrophenol by Pseudomonas putida JS444 with surface-expressed organophosphorus hydrolase (2005), Biotechnol. Prog., 21, 678-681.
[Liu 2004] Liu, Y.H.; Liu, Y.; Chen, Z.S.; Lian, J.; Huang, X.; Chung, Y.C. Purification and characterization of a novel organophosphorus pesticide hydrolase from Penicillium lilacinum BP303 (2004), Enzyme Microb. Technol., 34, 297-303.
[Khersonsky 2006] Khersonsky, O.; Tawfik, D.S. The histidine 115-histidine 134 dyad mediates the lactonase activity of mammalian serum paraoxonases (2006), J. Biol. Chem., 281, 7649-7656.
[Draganov 2005] Draganov, D.I.; Teiber, J.F.; Speelman, A.; Osawa, Y.; Sunahara, R.; La Du, B.N. Human paraoxonases (PON1, PON2, and PON3) are lactonases with overlapping and distinct substrate specificities (2005), J. Lipid Res., 46, 1239-1247.
[Briseno-Roa 2006] Briseno-Roa, L.; Hill, J.; Notman, S.; Sellers, D.; Smith, A.P.; Timperley, C.M.; Wetherell, J.; Williams, N.H.; Williams, G.R.; Fersht, A.R.; Griffiths, A.D. Analogues with fluorescent leaving groups for screening and selection of enzymes that efficiently hydrolyze organophosphorus nerve agents (2006), J. Med. Chem., 49, 246-255.
[Miyamoto 2005] Miyamoto, T.; Takahashi, Y.; Oohashi, T.; Sato, K.; Oikawa, S. Bovine paraoxonase 1 activities in serum and distribution in lipoproteins (2005), J. Vet. Med. Sci., 67, 243-248.
[Harel 2004] Harel, M.; Aharoni, A.; Gaidukov, L.; Brumshtein, B.; Khersonsky, O.; Meged, R.; Dvir, H.; Ravelli, R.B.G.; McCarthy, A.; Toker, L.; Silman, I.; Sussman, J.L.; Tawfik, D.S. Structure and evolution of the serum paraoxonase family of detoxifying and anti-atherosclerotic enzymes (2004), Nat. Struct. Mol. Biol., 11, 412-419.
[Roodveldt 2005] Roodveldt, C.; Tawfik, D.S. Directed evolution of phosphotriesterase from Pseudomonas diminuta for heterologous expression in Escherichia coli results in stabilization of the metal-free state (2005), Protein Eng. Des. Sel., 18, 51-58.
[Cho 2006] Cho, C.M.H.; Mulchandani, A.; Chen, W. Functional analysis of organophosphorus hydrolase variants with high degradation activity towards organophosphate pesticides (2006), Protein Eng. Des. Sel., 19, 99-105.
[Fu 2004] Fu, G.; Cui, Z.; Huang, T.; Li, S. Expression, purification, and characterization of a novel methyl parathion hydrolase (2004), Protein Expr. Purif., 36, 170-176.
[Juretic 2006] Juretic, D.; Motejlkova, A.; Kunovi?, B.; Reki?, B.; Flegar-Mestri?, Z.; Vuji?, L.; Mesi?, R.; Lukac-Bajalo, J.; Simeon-Rudolf, V. Paraoxonase/arylesterase in serum of patients with type II diabetes mellitus (2006), Acta Pharm., 56, 59-68.
[Walker 2007] Walker, J.P.; Kimble, K.W.; Asher, S.A. Photonic crystal sensor for organophosphate nerve agents utilizing the organophosphorus hydrolase enzyme (2007), Anal. Bioanal. Chem., 389, 2115-2124.
[Efremenko 2006] Efremenko, E.; Votchitseva, Y.; Plieva, F.; Galaev, I.; Mattiasson, B. Purification of His6-organophosphate hydrolase using monolithic supermacroporous polyacrylamide cryogels developed for immobilized metal affinity chromatography (2006), Appl. Microbiol. Biotechnol., 70, 558-563.
[Muacevic-Katanec 2007] Muacevic-Katanec, D.; Bradamante, V.; Poljicanin, T.; Reiner, Z.; Babic, Z.; Simeon-Rudolf, V.; Katanec, D. Clinical study on the effect of simvastatin on paraoxonase activity (2007), Arzneimittelforschung, 57, 647-653.
[Santanam 2007] Santanam, N.; Parthasarathy, S. Aspirin is a substrate for paraoxonase-like activity: implications in atherosclerosis (2007), Atherosclerosis, 191, 272-275.
[Aslan 2008] Aslan, M.; Nazligul, Y.; Horoz, M.; Bolukbas, C.; Bolukbas, F.F.; Gur, M.; Celik, H.; Erel, O. Serum paraoxonase-1 activity in Helicobacter pylori infected subjects (2008), Atherosclerosis, 196, 270-274.
[Jackson 2006] Jackson, C.J.; Carr, P.D.; Kim, H.K.; Liu, J.W.; Herrald, P.; Mitic, N.; Schenk, G.; Smith, C.A.; Ollis, D.L. Anomalous scattering analysis of Agrobacterium radiobacter phosphotriesterase: the prominent role of iron in the heterobinuclear active site (2006), Biochem. J., 397, 501-508.
[Votchitseva 2006a] Votchitseva, Y.A.; Efremenko, E.N.; Aliev, T.K.; Varfolomeyev, S.D. Properties of hexahistidine-tagged organophosphate hydrolase (2006), Biochemistry (Moscow), 71, 167-172.
[Nguyen 2006] Nguyen, S.D.; Sok, D.E. Preferable stimulation of PON1 arylesterase activity by phosphatidylcholines with unsaturated acyl chains or oxidized acyl chains at sn-2 position (2006), Biochim. Biophys. Acta, 1758, 499-508.
[Rochu 2007b] Rochu, D.; Renault, F.; Clery-Barraud, C.; Chabriere, E.; Masson, P. Stability of highly purified human paraoxonase (PON1): Association with human phosphate binding protein (HPBP) is essential for preserving its active conformation(s) (2007), Biochim. Biophys. Acta, 1774, 874-883.
[Sinan 2006b] Sinan, S.; Kockar, F.; Arslan, O. Novel purification strategy for human PON1 and inhibition of the activity by cephalosporin and aminoglikozide derived antibiotics (2006), Biochimie, 88, 565-574.
[Sirivarasai 2007] Sirivarasai, J.; Kaojarern, S.; Yoovathaworn, K.; Sura, T. Paraoxonase (PON1) polymorphism and activity as the determinants of sensitivity to organophosphates in human subjects (2007), Chem. Biol. Interact., 168, 184-192.
[Schulpis 2007a] Schulpis, K.H.; Karikas, G.A.; Bartzeliotou, A.; Papakonstantinou, E.D.; Kalogerakou, M.; Tsakiris, S. The effect of diet on paraoxonase 1/arylesterase activities in patients with disorders of galactose metabolism (2007), Clin. Endocrinol. (Oxf.), 67, 687-692.
[Isik 2007] Isik, A.; Koca, S.S.; Ustundag, B.; Celik, H.; Yildirim, A. Paraoxonase and arylesterase levels in rheumatoid arthritis (2007), Clin. Rheumatol., 26, 342-348.
[Schulpis 2007b] Schulpis, K.H.; Bartzeliotou, A.; Tsakiris, S.; Gounaris, A.; Papassotiriou, I. Serum paraoxonase/arylesterase activities in phenylketonuric patients on diet (2007), Eur. J. Clin. Nutr., 61, 803-808.
[Merone 2005] Merone, L.; Mandrich, L.; Rossi, M.; Manco, G. A thermostable phosphotriesterase from the archaeon Sulfolobus solfataricus: cloning, overexpression and properties (2005), Extremophiles, 9, 297-305.
[Yeung 2007] Yeung, D.T.; Smith, J.R.; Sweeney, R.E.; Lenz, D.E.; Cerasoli, D.M. Direct detection of stereospecific soman hydrolysis by wild-type human serum paraoxonase (2007), FEBS J., 274, 1183-1191.
[Renault 2006] Renault, F.; Chabriere, E.; Andrieu, J.; Dublet, B.; Masson, P.; Rochu, D. Tandem purification of two HDL-associated partner proteins in human plasma, paraoxonase (PON1) and phosphate binding protein (HPBP) using hydroxyapatite chromatography (2006), J. Chromatogr. B, 836, 15-21.
[Jackson 2008] Jackson, C.J.; Foo, J.L.; Kim, H.K.; Carr, P.D.; Liu, J.W.; Salem, G.; Ollis, D.L. In crystallo capture of a Michaelis complex and product-binding modes of a bacterial phosphotriesterase (2008), J. Mol. Biol., 375, 1189-1196.
[Park 2006] Park, C.H.; Nguyen, S.D.; Kim, M.R.; Jeong, T.S.; Sok, D.E. Differential effect of lysophospholipids on activities of human plasma paraoxonase1, either soluble or lipid-bound (2006), Lipids, 41, 371-380.
[Chu 2006] Chu, X.Y.; Wu, N.F.; Deng, M.J.; Tian, J.; Yao, B.; Fan, Y.L. Expression of organophosphorus hydrolase OPHC2 in Pichia pastoris: purification and characterization (2006), Protein Expr. Purif., 49, 9-14.
[Votchitseva 2006b] Votchitseva, Y.A.; Efremenko, E.N.; Varfolomeyev, S.D. Insertion of an unnatural amino acid into the protein structure: preparation and properties of 3-fluorotyrosine-containing organophosphate hydrolase (2006), Russ. Chem. Bull., 55, 369-374.
[Kanamori-Kataoka 2009] Kanamori-Kataoka, M.; Seto, Y. Paraoxonase activity against nerve gases measured by capillary electrophoresis and characterization of human serum paraoxonase (PON1) polymorphism in the coding region (Q192R) (2009), Anal. Biochem., 385, 94-100.
[Alici 2008] Alici, H.A.; Ekinci, D.; Beydemir, S. Intravenous anesthetics inhibit human paraoxonase-1 (PON1) activity in vitro and in vivo (2008), Clin. Biochem., 41, 1384-1390.
[Yildiz 2008] Yildiz, A.; Gur, M.; Demirbag, R.; Yilmaz, R.; Akyol, S.; Aslan, M.; Erel, O. Paraoxonase and arylesterase activities in untreated dipper and non-dipper hypertensive patients (2008), Clin. Biochem., 41, 779-784.
[Park 2008] Park, Y.J.; Yoon, S.J.; Lee, H.B. A novel thermostable arylesterase from the archaeon Sulfolobus solfataricus P1: purification, characterization, and expression (2008), J. Bacteriol., 190, 8086-8095.
[Hsu 2008] Hsu, Y.T.; Su, C.Y.; Du, H.C.; Jao, S.C.; Li, W.S. Evaluation of organophosphorus chemicals-degrading enzymes: a comparison of Escherichia coli and human cytosolic aminopeptidase P (2008), Chem. Biodivers., 5, 1401-1411.
[Nguyen 2009] Nguyen, S.D.; Hung, N.D.; Cheon-Ho, P.; Ree, K.M.; Dai-Eun, S. Oxidative inactivation of lactonase activity of purified human paraoxonase 1 (PON1) (2009), Biochim. Biophys. Acta, 1790, 155-160.
[Samra 2010] Samra, Z.Q.; Shabir, S.; Rehmat, Z.; Zaman, M.; Nazir, A.; Dar, N.; Athar, M.A. Synthesis of cholesterol-conjugated magnetic nanoparticles for purification of human paraoxonase 1 (2010), Appl. Biochem. Biotechnol., 162, 671-686.
[Hawwa 2009] Hawwa, R.; Aikens, J.; Turner, R.J.; Santarsiero, B.D.; Mesecar, A.D. Structural basis for thermostability revealed through the identification and characterization of a highly thermostable phosphotriesterase-like lactonase from Geobacillus stearothermophilus (2009), Arch. Biochem. Biophys., 488, 109-120.
[Otto 2010] Otto, T.C.; Kasten, S.A.; Kovaleva, E.; Liu, Z.; Buchman, G.; Tolosa, M.; Davis, D.; Smith, J.R.; Balcerzak, R.; Lenz, D.E.; Cerasoli, D.M. Purification and characterization of functional human paraoxonase-1 expressed in Trichoplusia ni larvae (2010), Chem. Biol. Interact., 187, 388-392.
[Gencer 2009] Gencer, N.; Arslan, O. Purification human PON1Q192 and PON1R192 isoenzymes by hydrophobic interaction chromatography and investigation of the inhibition by metals (2009), J. Chromatogr. B, 877, 134-140.
[Carletti 2009] Carletti, E.; Jacquamet, L.; Loiodice, M.; Rochu, D.; Masson, P.; Nachon, F. Update on biochemical properties of recombinant Pseudomonas diminuta phosphotriesterase (2009), J. Enzyme Inhib. Med. Chem., 24, 1045-1055.
[Schofield 2010] Schofield, D.A.; Dinovo, A.A. Generation of a mutagenized organophosphorus hydrolase for the biodegradation of the organophosphate pesticides malathion and demeton-S (2010), J. Appl. Microbiol., 109, 548-557.
[Bayrak 2011] Bayrak, A.; Bayrak, T.; Demirpence, E.; Kilinc, K. Differential hydrolysis of homocysteine thiolactone by purified human serum (192)Q and (192)R PON1 isoenzymes (2011), J. Chromatogr. B, 879, 49-55.
[Sayin 2012] Sayin, D.; Cakir, D.T.; Gencer, N.; Arslan, O. Effects of some metals on paraoxonase activity from shark Scyliorhinus canicula (2012), J. Enzyme Inhib. Med. Chem., 27, 595-598.
[Lu 2010] Lu, H.; Wheeldon, I.; Banta, S. Catalytic biomaterials: Engineering organophosphate hydrolase to form self-assembling enzymatic hydrogels (2010), Protein Eng. Des. Sel., 23, 559-566.
[Ng 2010] Ng, F.S.; Wright, D.M.; Seah, S.Y. Characterization of a phosphotriesterase-like lactonase from Sulfolobus solfataricus and its immobilization for disruption of quorum sensing (2010), Appl. Environ. Microbiol., 77, 1181-1186.
[Porzio 2007] Porzio, E.; Merone, L.; Mandrich, L.; Rossi, M.; Manco, G. A new phosphotriesterase from Sulfolobus acidocaldarius and its comparison with the homologue from Sulfolobus solfataricus (2007), Biochimie, 89, 625-636.
[Merone 2010] Merone, L.; Mandrich, L.; Porzio, E.; Rossi, M.; Müller, S.; Reiter, G.; Worek, F.; Manco, G. Improving the promiscuous nerve agent hydrolase activity of a thermostable archaeal lactonase (2010), Bioresour. Technol., 101, 9204-9212.
[Porzio 2013] Porzio, E.; Di, Gennaro, S.; Palma, A.; Manco, G. Mn2+ modulates the kinetic properties of an archaeal member of the PLL family (2013), Chem. Biol. Interact., 203, 251-256.
[Hiblot 2012a] Hiblot, J.; Gotthard, G.; Chabriere, E.; Elias, M. Structural and enzymatic characterization of the lactonase SisLac from Sulfolobus islandicus (2012), PLoS One, 7, e47028.
[Hiblot 2012b] Hiblot, J.; Gotthard, G.; Chabriere, E.; Elias, M. Characterisation of the organophosphate hydrolase catalytic activity of SsoPox (2012), Sci. Rep., 2, 779.
[Erzengin 2014] Erzengin, M.; Demir, D.; Arslan, M.; Sinan, S. Purification and characterization of paraoxonase 1 (PON1) from Swiss Black, Holstein, and Montofon bovines (2014), Appl. Biochem. Biotechnol., 173, 1597-1606.
[Bajaj 2014] Bajaj, P.; Aggarwal, G.; Tripathy, R.K.; Pande, A.H. Interplay between amino acid residues at positions 192 and 115 in modulating hydrolytic activities of human paraoxonase 1 (2014), Biochimie, 105, 202-210.
[Dedeoglu 2014] Dedeoglu, N.; Arslan, M.; Erzengin, M. Purification of Holstein bull semen paraoxonase 1 (PON1) by hydrophobic interaction chromatography and investigation of its inhibition kinetics by heavy metals (2014), Biol. Trace Elem. Res., 158, 29-35.
[Bzdrenga 2014] Bzdrenga, J.; Hiblot, J.; Gotthard, G.; Champion, C.; Elias, M.; Chabriere, E. SacPox from the thermoacidophilic crenarchaeon Sulfolobus acidocaldarius is a proficient lactonase (2014), BMC Res. Notes, 7, 333.
[Kallnik 2014] Kallnik, V.; Bunescu, A.; Sayer, C.; Bräsen, C.; Wohlgemuth, R.; Littlechild, J.; Siebers, B. Characterization of a phosphotriesterase-like lactonase from the hyperthermoacidophilic crenarchaeon Vulcanisaeta moutnovskia (2014), J. Biotechnol., 190, 11-17.
[Hiblot 2015] Hiblot, J.; Bzdrenga, J.; Champion, C.; Chabriere, E.; Elias, M. Crystal structure of VmoLac, a tentative quorum quenching lactonase from the extremophilic crenarchaeon Vulcanisaeta moutnovskia (2015), Sci. Rep., 5, 8372.
[Abulimite 2015] Abulimite, Z.; Mu, X.; Xiao, S.; Liu, M.; Li, Q.; Chen, G. New chemiluminescent substrates of paraoxonase 1 with improved specificity synthesis and properties (2015), Appl. Biochem. Biotechnol., 176, 301-316 .
[Tripathy 2017] Tripathy, R.K.; Aggarwal, G.; Bajaj, P.; Kathuria, D.; Bharatam, P.V.; Pande, A.H. Towards understanding the catalytic mechanism of human paraoxonase 1 experimental and in silico mutagenesis studies (2017), Appl. Biochem. Biotechnol., 182, 1642-1662 .
[Haque 2018] Haque, M.; Hong, S.; Hwang, C.; Kim, S.; Cho, K. Cloning of an organophosphorus hydrolase (opdD) gene of Lactobacillus sakei WCP904 isolated from chlorpyrifos-impregnated kimchi and hydrolysis activities of its gene product for organophosphorus pesticides (2018), Appl. Biol. Chem., 61, 643-651 .
[Lyagin 2016] Lyagin, I.V.; Andrianova, M.S.; Efremenko, E.N. Extensive hydrolysis of phosphonates as unexpected behaviour of the known His6-organophosphorus hydrolase (2016), Appl. Microbiol. Biotechnol., 100, 5829-5838 .
[Goldsmith 2016] Goldsmith, M.; Eckstein, S.; Ashani, Y.; Greisen, P.; Leader, H.; Sussman, J.L.; Aggarwal, N.; Ovchinnikov, S.; Tawfik, D.S.; Baker, D.; Thiermann, H.; Worek, F. Catalytic efficiencies of directly evolved phosphotriesterase variants with structurally different organophosphorus compounds in vitro (2016), Arch. Toxicol., 90, 2711-2724 .
[Zhang 2019] Zhang, L.; Wang, H.; Liu, X.; Zhou, W.; Rao, Z. The crystal structure of the phosphotriesterase from M. tuberculosis, another member of phosphotriesterase-like lactonase family (2019), Biochem. Biophys. Res. Commun., 510, 224-229 .
[Bigley 2015] Bigley, A.N.; Mabanglo, M.F.; Harvey, S.P.; Raushel, F.M. Variants of phosphotriesterase for the enhanced detoxification of the chemical warfare agent VR (2015), Biochemistry, 54, 5502-5512 .
[Mabbitt 2016] Mabbitt, P.D.; Correy, G.J.; Meirelles, T.; Fraser, N.J.; Coote, M.L.; Jackson, C.J. Conformational disorganization within the active site of a recently evolved organophosphate hydrolase limits its catalytic efficiency (2016), Biochemistry, 55, 1408-1417 .
[Bigley 2018] Bigley, A.N.; Narindoshvili, T.; Xiang, D.F.; Raushel, F.M. Multiple reaction products from the hydrolysis of chiral and prochiral organophosphate substrates by the phosphotriesterase from Sphingobium sp. TCM1 (2018), Biochemistry, 57, 1842-1846 .
[Bigley 2019] Bigley, A.N.; Xiang, D.F.; Narindoshvili, T.; Burgert, C.W.; Hengge, A.C.; Raushel, F.M. Transition State Analysis of the Reaction Catalyzed by the Phosphotriesterase from Sphingobium sp. TCM1 (2019), Biochemistry, 58, 1246-1259 .
[Zuo 2015] Zuo, Z.; Gong, T.; Che, Y.; Liu, R.; Xu, P.; Jiang, H.; Qiao, C.; Song, C.; Yang, C. Engineering Pseudomonas putida KT2440 for simultaneous degradation of organophosphates and pyrethroids and its application in bioremediation of soil (2015), Biodegradation, 26, 223-233 .
[Falahati-Pour 2016] Falahati-Pour, S.K.; Lotfi, A.S.; Ahmadian, G.; Baghizadeh, A.; Behroozi, R.; Haghighi, F. High-level extracellular secretion of organophosphorous hydrolase of Flavobacterium sp. in Escherichia coli BL21(DE3)pLysS (2016), Biotechnol. Appl. Biochem., 63, 870-876 .
[Del Giudice 2016] Del Giudice, I.; Coppolecchia, R.; Merone, L.; Porzio, E.; Carusone, T.M.; Mandrich, L.; Worek, F.; Manco, G. An efficient thermostable organophosphate hydrolase and its application in pesticide decontamination (2016), Biotechnol. Bioeng., 113, 724-734 .
[Restaino 2018] Restaino, O.F.; Borzacchiello, M.G.; Scognamiglio, I.; Fedele, L.; Alfano, A.; Porzio, E.; Manco, G.; De Rosa, M.; Schiraldi, C. High yield production and purification of two recombinant thermostable phosphotriesterase-like lactonases from Sulfolobus acidocaldarius and Sulfolobus solfataricus useful as bioremediation tools and bioscavengers (2018), BMC Biotechnol., 18, 18 .
[Ashani 2016] Ashani, Y.; Leader, H.; Aggarwal, N.; Silman, I.; Worek, F.; Sussman, J.L.; Goldsmith, M. Invitro evaluation of the catalytic activity of paraoxonases and phosphotriesterases predicts the enzyme circulatory levels required for invivo protection against organophosphate intoxications (2016), Chem. Biol. Interact., 259, 252-256 .
[Le 2015] Le, Q.A.; Chang, R.; Kim, Y.H. Rational design of paraoxonase 1 (PON1) for the efficient hydrolysis of organophosphates (2015), Chem. Commun. (Camb.), 51, 14536-14539 .
[Santillan 2016a] Santillan, J.Y.; Dettorre, L.A.; Lewkowicz, E.S.; Iribarren, A.M. New and highly active microbial phosphotriesterase sources (2016), FEMS Microbiol. Lett., 363, fnw276.
[Farnoosh 2016] Farnoosh, G.; Khajeh, K.; Latifi, A.M.; Aghamollaei, H. Engineering and introduction of de novo disulphide bridges in organophosphorus hydrolase enzyme for thermostability improvement (2016), J. Biosci., 41, 577-588 .
[Aggarwal 2016] Aggarwal, G.; Prajapati, R.; Tripathy, R.K.; Bajaj, P.; Iyengar, A.R.; Sangamwar, A.T.; Pande, A.H. Toward understanding the catalytic mechanism of human paraoxonase 1 site-specific mutagenesis at position 192 (2016), PLoS ONE, 11, e0147999 .
[Yun 2017] Yun, H.; Yu, J.; Kim, S.; Lee, N.; Lee, J.; Lee, S.; Kim, N.D.; Yu, C.; Rho, J. Expression and purification of biologically active recombinant human paraoxonase 1 from a Drosophila S2 stable cell line (2017), Protein Expr. Purif., 131, 34-41 .
[Jacquet 2017] Jacquet, P.; Hiblot, J.; Daude, D.; Bergonzi, C.; Gotthard, G.; Armstrong, N.; Chabriere, E.; Elias, M. Rational engineering of a native hyperthermostable lactonase into a broad spectrum phosphotriesterase (2017), Sci. Rep., 7, 16745 .
[Santillan 2016b] Santillan, J.Y.; Dettorre, L.A.; Lewkowicz, E.S.; Iribarren, A.M. New and highly active microbial phosphotriesterase sources (2016), FEMS Microbiol. Lett., 363, fnw276 .